phaseollin biosynthesis

Source: MetaCyc pathway diagram

Identifier: PWY-3042

Processes:
1. (6aR,11aR)-3,9-dihydroxypterocarpan + DMAPP => (-)-phaseollidin + diphosphate
   catalysed by: dimethylallylpyrophosphate: 3,9-dihydroxypterocarpan 10-dimethylallyl transferase [endoplasmic reticulum] (inhibited by (-)-phaseollin [endoplasmic reticulum], (-)-phaseollidin [endoplasmic reticulum])
2. H+ + O2 + NADPH + (-)-phaseollidin => (-)-phaseollin + NADP+ + 2 H2O
